PFKFB3
Organism: Homo sapiens

Complexes listed under this subunit:
1. 6-phosphofructo-2-kinase/fructose-2,6-biphosphatase 3 complex: PFKFB3 [ComplexPortal; PMID 15581487, 14755292, 17499765]